A human gene variant entry

[Variations]
  mutations; OmimVar: 131243

[Networks]
  Hormone/cytokine signaling (nt06325)

[Diseases]
  Mandibulofacial dysostosis with alopecia (H02126)

The variant described above: EDNRA mutation
KEGG variant 1909v1, Homo sapiens
Type: Gain of function
Gene: EDNRA  endothelin-1 receptor isoform a precursor

[References]
  Gordon CT et al. Mutations in the endothelin receptor type A cause mandibulofacial dysostosis with alopecia. Am J Hum Genet 96:519-31 (2015) doi:10.1016/j.ajhg.2015.01.015
